# hsa-miR-6849-5p

Organism: Homo sapiens
Source: miRTarBase
Content: experimentally tested microRNA to target interactions; genes are those of the organism named

Weak evidence from HITS-CLIP, PMID 19536157 (3):
BLVRA, GRAP2, SCOC

Weak evidence from HITS-CLIP, PMID 23313552 (5):
JARID2, PJVK, PNMA2, RPP25, WDR83OS

Weak evidence from HITS-CLIP, PMID 23824327 (2):
SLC25A34, ZNF621

Weak evidence from PAR-CLIP, PMID 20371350 (7):
CEP97, HIPK1, IFT140, LRRC1, ZCCHC14, ZNF557, ZXDA

Weak evidence from PAR-CLIP, PMID 21572407 (4):
PHAF1, TBC1D8, DDAH1, TRIM2

Weak evidence from PAR-CLIP, PMID 22012620 (4):
- HPSE (heparanase)
- TMEM135 (transmembrane protein 135)
- GFPT2 (glutamine--fructose-6-phosphate transaminase 2)
- SOD2 (superoxide dismutase 2)

Weak evidence from PAR-CLIP, PMID 22100165 (4):
AGAP1, CRYZ, GAGE1, PCDHA6

Weak evidence from PAR-CLIP, PMID 23446348 (9):
ATXN1, C3orf62, FARSB, MYPN, NAGK, PCBP2, SYNPO2L, TIMELESS, ZCCHC3

Weak evidence from PAR-CLIP, PMID 23592263 (13):
ASXL1 ATP6V1F CCNF FSTL4 KDM5B MALT1 PACSIN2 SIX4 STYX TWF1 USP36 WNT7B ZNF507

Weak evidence from PAR-CLIP, PMID 24398324 (1):
- FZD6 (frizzled class receptor 6)

Weak evidence from PAR-CLIP, PMID 26701625 (5):
- ZNF471 (zinc finger protein 471)
- FRYL (FRY like transcription coactivator)
- ELK4 (ETS transcription factor ELK4)
- FOXP4 (forkhead box P4)
- RAB10 (RAB10, member RAS oncogene family)

Weak evidence from PAR-CLIP, PMID 27292025 (4):
- GMNN (geminin DNA replication inhibitor)
- KPNA4 (karyopherin subunit alpha 4)
- NXPH3 (neurexophilin 3)
- PRECSIT (p53 regulated carcinoma associated Stat3 activating long intergenic non-protein coding transcript)
